L-lysine degradation via acetate pathway in Fusobacterium nucleatum subsp. nucleatum (strain ATCC 25586 / DSM 15643 / BCRC 10681 / CIP 101130 / JCM 8532 / KCTC 2640 / LMG 13131 / VPI 4355)

Class: Amino-acid degradation

Member: Lysine 5,6-aminomutase beta subunit, gene FN1862, UniProt Q8RHX8, EC 5.4.3.3
  (3S)-3,6-diaminohexanoate = (3S,5S)-3,5-diaminohexanoate [RHEA:21736] PMID:6811551
  D-lysine = (2R,5S)-2,5-diaminohexanoate [RHEA:18241]
  Cofactors: adenosylcob(III)alamin, pyridoxal 5'-phosphate
  Function: Catalyzes the migration of the L-beta-lysine and D-lysine epsilon amino group to the delta carbon to produce 3,5-diaminohexanoate and 2,5-diaminohexanoate, respectively.
  Evidence for the pathway: experimental (PMID:6811551)
Member: Lysine 5,6-aminomutase alpha subunit, gene FN1863, UniProt Q8RHX7, EC 5.4.3.3
  (3S)-3,6-diaminohexanoate = (3S,5S)-3,5-diaminohexanoate [RHEA:21736] PMID:6811551
  D-lysine = (2R,5S)-2,5-diaminohexanoate [RHEA:18241]
  Cofactors: adenosylcob(III)alamin, pyridoxal 5'-phosphate
  Evidence for the pathway: experimental (PMID:6811551)
Member: 3-aminobutyryl-CoA ammonia lyase, gene kal (FN1869), UniProt Q8RHX1, EC 4.3.1.14
  (3S)-3-aminobutanoyl-CoA = (2E)-butenoyl-CoA + NH4(+) [RHEA:10056] PMID:17166837, PMID:6811551
  Function: Involved in the anaerobic fermentation of lysine. Catalyzes the deamination of L-3-aminobutyryl-CoA to produce crotonoyl-CoA.
  Evidence for the pathway: experimental (PMID:6811551, PMID:17166837)
Member: L-lysine 2,3-aminomutase, gene kamA (FN1866), UniProt Q8RHX4, EC 5.4.3.2
  L-lysine = (3S)-3,6-diaminohexanoate [RHEA:19177] PMID:6811551
  Cofactors: [4Fe-4S] cluster, pyridoxal 5'-phosphate
  Evidence for the pathway: experimental (PMID:6811551)
Member: 3-keto-5-aminohexanoate cleavage enzyme, gene kce (FN1868), UniProt Q8RHX2, EC 2.3.1.247
  (5S)-5-amino-3-oxohexanoate + acetyl-CoA = (3S)-3-aminobutanoyl-CoA + acetoacetate [RHEA:31555] PMID:6811551
  Cofactors: Zn(2+)
  Regulation: 3-fold increase in activity by addition of 10 mM 2-mercaptoethanol. Addition of CoCl(2) and to a lesser extent MnCl(2) increases the activity but not MgCl(2). Inhibited by phosphate buffer but not by 5,5'-dithio-2-nitrobenzoic acid.
  Function: Involved in the anaerobic fermentation of lysine. Catalyzes the reversible reaction between 3-keto-5-aminohexanoate (KAH) and acetyl-CoA to form 3-aminobutyryl-CoA and acetoacetate. The reaction involves the deprotonation of KAH, the nucleophilic addition onto acetyl-CoA and the intramolecular transfer of the CoA moiety. It can also use beta-alanyl-CoA as substrate.
  Evidence for the pathway: experimental (PMID:6811551, PMID:17166837)
Member: L-erythro-3,5-diaminohexanoate dehydrogenase, gene kdd (FN1867), UniProt Q8RHX3, EC 1.4.1.11
  (3S,5S)-3,5-diaminohexanoate + NAD(+) + H2O = (5S)-5-amino-3-oxohexanoate + NH4(+) + NADH + H(+) [RHEA:19633] PMID:17166837, PMID:6811551
  Function: Involved in the anaerobic fermentation of lysine. Catalyzes the oxidative deamination of L-erythro-3,5-diaminohexanoate (3,5-DAH) to 3-keto-5-aminohexanoate (KAH). It can use NAD or NADP.
  Evidence for the pathway: experimental (PMID:6811551, PMID:17166837)
